Reaction: a calpain-1 substrate + H2O = 2 H(+) + 2 C-terminal proteinogenic amino-acid residue
Mass and charge balanced.
Compounds:
- a calpain-1 substrate (MNXM1089694; metacycM:Calpain-1-Substrates), C4H4N2O3*4, charge 0, SMILES [*]N[C@@H]([*])C(=O)N[C@@H]([*])C(=O)O[*]
- H2O (WATER; mnx:WATER), H2O, charge 0, SMILES [H]O[H]
- H(+) (MNXM1; mnx:PROTON), H, charge 1, SMILES [H+]
- C-terminal proteinogenic amino-acid residue (MNXM729060; chebi:90782), C2H2NO2*2, charge -1, SMILES [*]N[C@@H]([*])C(=O)[O-]

The same reaction in each source database:
- MetaCyc: a calpain-1 substrate + H2O => 2 a peptide + 2 H+

Names: calpain-1
EC numbers: 3.4.22.52 (calpain-1)
Source identifiers: MetaCyc 3.4.22.52-RXN
MetaNetX MNXR151128
